Organism: Homo sapiens
Category: Metabolite Pathway / Drug Action

Summary
Indomethacin (also named Amuno or Indocid) is a nonsteroidal anti-inflammatory drug (NSAID). It can be used to treat prostaglandin G/H synthase related fever, swelling, pain and inflammation. Indomethacin can block prostaglandin synthesis by the action of inhibition of prostaglandin G/H synthase 1 and 2. Prostaglandin G/H synthase 1 and 2 catalyze the arachidonic acid to prostaglandin G2, and also catalyze prostaglandin G2 to prostaglandin H2 in the metabolism pathway. Decreased prostaglandin synthesis is caused by presence of indomethacin.

Steps
1. PC(14:0/20:4(5Z,8Z,11Z,14Z)) + Water <=> LysoPC(14:0/0:0) + Arachidonic acid; catalysed by Cytosolic phospholipase A2 beta (PLA2G4B); EC 3.1.1.4; in Cytoplasm
2. Arachidonic acid + Oxygen + NADPH => Water + NADP + 20-Hydroxyeicosatetraenoic acid; catalysed by Leukotriene-B(4) omega-hydroxylase 2 (CYP4F3); in Endoplasmic Reticulum
3. Oxygen + Arachidonic acid => 12(S)-HPETE; catalysed by Arachidonate 12-lipoxygenase, 12S-type (ALOX12); in Cytoplasm
4. 12(S)-HPETE => 12(S)-HETE; spontaneous; in Endoplasmic Reticulum
5. 12(S)-HPETE => 12-KETE; spontaneous; in Endoplasmic Reticulum
6. Oxygen + Arachidonic acid => 15(S)-HPETE; catalysed by Arachidonate 15-lipoxygenase (ALOX15); in Cytoplasm
7. 15(S)-HPETE => 5,6-Epoxytetraene; spontaneous; in Endoplasmic Reticulum
8. 5,6-Epoxytetraene => Leukotriene A4; spontaneous; in Endoplasmic Reticulum
9. Water + Leukotriene A4 => Leukotriene B4; catalysed by Leukotriene A-4 hydrolase (LTA4H); EC 3.3.2.6; in Cytoplasm
10. Oxygen + NADPH + Leukotriene B4 => Water + 20-Hydroxy-leukotriene B4 + NADP; catalysed by Leukotriene-B(4) omega-hydroxylase 1 (CYP4F2); in Endoplasmic Reticulum Membrane
11. 20-Hydroxy-leukotriene B4 => 20-Carboxy-leukotriene B4; spontaneous; in Endoplasmic Reticulum
12. Leukotriene B4 => 12-Keto-leukotriene B4; spontaneous; in Endoplasmic Reticulum Membrane
13. Leukotriene A4 + Glutathione => Leukotriene C4; catalysed by Leukotriene C4 synthase (LTC4S); EC 4.4.1.20; in Endoplasmic Reticulum Membrane
14. Water + Leukotriene C4 => Leukotriene D4 + L-Glutamic acid; catalysed by Gamma-glutamyltranspeptidase 1 (GGT1); in Cytoplasm
15. 15(S)-HPETE + 2 Glutathione => Water + Oxidized glutathione + 15(S)-HETE; catalysed by Glutathione peroxidase 1 (GPX1); EC 1.11.1.9; in Cytoplasm
16. 15(S)-HPETE + Oxygen => Water + 15H-11,12-EETA; catalysed by Cytochrome P450 2C8 (CYP2C8); EC 1.14.14.1; in Endoplasmic Reticulum Membrane
17. Oxygen + 15H-11,12-EETA => Water + 11,12,15-THETA; catalysed by Cytochrome P450 2C8 (CYP2C8); EC 1.14.14.1; in Endoplasmic Reticulum Membrane
18. 15(S)-HPETE + Oxygen => Water + 11H-14,15-EETA; catalysed by Cytochrome P450 2C8 (CYP2C8); EC 1.14.14.1; in Endoplasmic Reticulum Membrane
19. Oxygen + 11H-14,15-EETA => Water + 11,14,15-THETA; catalysed by Cytochrome P450 2C8 (CYP2C8); EC 1.14.14.1; in Endoplasmic Reticulum Membrane
20. Oxygen + Arachidonic acid => 8(S)-HPETE; catalysed by Arachidonate 15-lipoxygenase B (ALOX15B); in Cytoplasm
21. 8(S)-HPETE => 8-HETE; spontaneous; in Endoplasmic Reticulum
22. Arachidonic acid + Oxygen => Water + 20-Hydroxyeicosatetraenoic acid; catalysed by Cytochrome P450 4F8 (CYP4F8) in Endoplasmic Reticulum, Cytochrome P450 2U1 (CYP2U1), Cytochrome P450 4A11 (CYP4A11); EC 1.14.15.3; in Endoplasmic Reticulum Membrane
23. Arachidonic acid => 8-Isoprostane; spontaneous; in Endoplasmic Reticulum
24. 8-Isoprostane => 2,3-Dinor-8iso prostaglandin F1α; spontaneous; in Endoplasmic Reticulum
25. 8-Isoprostane => 2,3-Dinor-8iso prostaglandin F2α; spontaneous; in Endoplasmic Reticulum
26. Oxygen + Arachidonic acid => Water + 5,6-Epoxy-8,11,14-eicosatrienoic acid; catalysed by Cytochrome P450 2B6 (CYP2B6); EC 1.14.13.-; in Endoplasmic Reticulum Membrane
27. Water + 5,6-Epoxy-8,11,14-eicosatrienoic acid => 5,6-DHET; catalysed by Epoxide hydratase 2 (EPHX2); in Cytoplasm
28. Oxygen + Arachidonic acid => Water + 8,9-Epoxyeicosatrienoic acid; catalysed by Cytochrome P450 2B6 (CYP2B6); EC 1.14.13.-; in Endoplasmic Reticulum Membrane
29. Water + 8,9-Epoxyeicosatrienoic acid => 8,9-DiHETrE; catalysed by Epoxide hydratase 2 (EPHX2); in Cytoplasm
30. Oxygen + Arachidonic acid => Water + 5-HPETE; catalysed by Arachidonate 5-lipoxygenase (ALOX5); EC 1.13.11.34; in Cytoplasm
31. 5-HPETE + 2 Glutathione => 5-HETE + Water + Oxidized glutathione; catalysed by Glutathione peroxidase 1 (GPX1); EC 1.11.1.9; in Cytoplasm
32. 5-HETE => 5-KETE; spontaneous; in Endoplasmic Reticulum
33. Oxygen + 5-HPETE => Water + Leukotriene A4; catalysed by Arachidonate 5-lipoxygenase (ALOX5); EC 1.13.11.34; in Cytoplasm
34. Oxygen + Arachidonic acid => 19(S)-HETE + Water; catalysed by Cytochrome P450 2U1 (CYP2U1), Cytochrome P450 2J2 (CYP2J2), Cytochrome P450 2E1 (CYP2E1); in Endoplasmic Reticulum Membrane
35. Oxygen + Arachidonic acid => 12(R)-HPETE; catalysed by Arachidonate 12-lipoxygenase, 12R-type (ALOX12B); EC 1.13.11.-; in Endoplasmic Reticulum Membrane
36. 12(R)-HPETE => 12(R)-HETE; spontaneous; in Endoplasmic Reticulum
37. Oxygen + Arachidonic acid => Water + 11,12-Epoxyeicosatrienoic acid; catalysed by Cytochrome P450 2B6 (CYP2B6); EC 1.14.13.-; in Endoplasmic Reticulum Membrane
38. 11,12-Epoxyeicosatrienoic acid + Water => 11,12-DiHETrE; catalysed by Epoxide hydratase 2 (EPHX2); in Cytoplasm
39. Oxygen + Arachidonic acid => Water + 16(R)-HETE; catalysed by Cytochrome P450 2C8 (CYP2C8); EC 1.14.14.1; in Endoplasmic Reticulum Membrane
40. Oxygen + Arachidonic acid => Water + 14,15-Epoxy-5,8,11-eicosatrienoic acid; catalysed by Cytochrome P450 2B6 (CYP2B6); EC 1.14.13.-; in Endoplasmic Reticulum Membrane
41. 14,15-Epoxy-5,8,11-eicosatrienoic acid + Water => 14,15-DiHETrE; catalysed by Epoxide hydratase 2 (EPHX2); in Cytoplasm
42. 2 Oxygen + Arachidonic acid => Prostaglandin G2; catalysed by Prostaglandin G/H synthase 2 (PTGS2), Prostaglandin G/H synthase 1 (PTGS1); EC 1.14.99.1; in Endoplasmic Reticulum Membrane
43. Prostaglandin G2 => Water + Prostaglandin H2; catalysed by Prostaglandin G/H synthase 2 (PTGS2), Prostaglandin G/H synthase 1 (PTGS1); EC 1.14.99.1; in Endoplasmic Reticulum Membrane
44. Prostaglandin H2 => Thromboxane A2; catalysed by Thromboxane-A synthase (TBXAS1); EC 5.3.99.5; in Endoplasmic Reticulum Membrane
45. Thromboxane A2 => Thromboxane B2; spontaneous; in Endoplasmic Reticulum
46. Thromboxane B2 => 11-Dehydro-thromboxane B2; spontaneous; in Endoplasmic Reticulum
47. Prostaglandin H2 => Prostaglandin I2; catalysed by Prostacyclin synthase (PTGIS); EC 5.3.99.4; in Endoplasmic Reticulum Membrane
48. Prostaglandin I2 => 6-Keto-prostaglandin F1a; spontaneous; in Endoplasmic Reticulum
49. 6-Keto-prostaglandin F1a => 6-Ketoprostaglandin E1; spontaneous; in Endoplasmic Reticulum
50. Prostaglandin H2 => Prostaglandin E2; catalysed by Prostaglandin E synthase (PTGES); EC 5.3.99.3; in Endoplasmic Reticulum Membrane
51. Prostaglandin E2 + NADPH => Prostaglandin F2a + NADP; catalysed by Carbonyl reductase [NADPH] 1 (CBR1); in Cytoplasm
52. Prostaglandin E2 => Prostaglandin A2; spontaneous; in Endoplasmic Reticulum
53. Prostaglandin A2 => Prostaglandin-c2; spontaneous; in Endoplasmic Reticulum
54. Prostaglandin-c2 => Prostaglandin B2; spontaneous; in Endoplasmic Reticulum
55. Prostaglandin H2 => Prostaglandin D2; catalysed by Prostaglandin-H2 D-isomerase (PTGDS); EC 5.3.99.2; in Cytoplasm
56. Prostaglandin D2 => Prostaglandin J2; spontaneous; in Endoplasmic Reticulum
57. Prostaglandin J2 => δ-12-Prostaglandin J2; spontaneous; in Endoplasmic Reticulum
58. δ-12-Prostaglandin J2 => 15-Deoxy-d-12,14-PGJ2; spontaneous; in Endoplasmic Reticulum
59. Prostaglandin D2 + NADPH => 11-Epi-PGF2a + NADP; catalysed by Aldo-keto reductase family 1 member C3 (AKR1C3); in Cytoplasm
60. Prostaglandin H2 => Prostaglandin F2a; catalysed by Prostamide/prostaglandin F synthase (PRXL2B); EC 1.11.1.20; in Cytoplasm

Regulation
Inhibition (-): Indomethacin inhibition of Prostaglandin G/H synthase 1; Prostaglandin G/H synthase 1 (PTGS1) [Endoplasmic Reticulum]; Indomethacin [Endoplasmic Reticulum]
Inhibition (-): Prostaglandin G/H synthase 2 (PTGS2) [Endoplasmic Reticulum]; Indomethacin inhibition of Prostaglandin G/H synthase 2; Indomethacin [Endoplasmic Reticulum]
Inhibition (-): Indomethacin inhibition of Phospholipase A2, membrane associated; Indomethacin [Endoplasmic Reticulum]; Phospholipase A2, membrane associated (PLA2G2A) [Endoplasmic Reticulum]

Linked pathways
Indomethacin inhibition of Prostaglandin G/H synthase 1; Indomethacin inhibition of Prostaglandin G/H synthase 2; Indomethacin inhibition of Phospholipase A2, membrane associated

Proteins
Cytochrome P450 4A11 (CYP4A11, Q02928); Aldo-keto reductase family 1 member C3 (AKR1C3, P42330); Leukotriene C4 synthase (LTC4S, Q16873); Glutathione peroxidase 1 (GPX1, P07203); Cytochrome P450 2U1 (CYP2U1, Q7Z449); Cytochrome P450 2E1 (CYP2E1, P05181); Cytochrome P450 2B6 (CYP2B6, P20813); Cytochrome P450 4F8 (CYP4F8, P98187); Cytochrome P450 2J2 (CYP2J2, P51589); Cytochrome P450 2C8 (CYP2C8, P10632); Prostaglandin-H2 D-isomerase (PTGDS, P41222); Thromboxane-A synthase (TBXAS1, P24557); Phospholipase A2, membrane associated (PLA2G2A, P14555); Prostaglandin E synthase (PTGES, O14684); Carbonyl reductase [NADPH] 1 (CBR1, P16152); Cytosolic phospholipase A2 beta (PLA2G4B, P0C869); Prostacyclin synthase (PTGIS, Q16647); Bifunctional epoxide hydrolase 2 (EPHX2, P34913); Gamma-glutamyltranspeptidase 1 (GGT1, P19440); Leukotriene-B(4) omega-hydroxylase 2 (CYP4F3, Q08477); Leukotriene-B(4) omega-hydroxylase 1 (CYP4F2, P78329); Leukotriene A-4 hydrolase (LTA4H, P09960); Prostamide/prostaglandin F synthase (PRXL2B, Q8TBF2); Arachidonate 15-lipoxygenase (ALOX15, P16050); Arachidonate 12-lipoxygenase, 12S-type (ALOX12, P18054); Arachidonate 15-lipoxygenase B (ALOX15B, O15296); Prostaglandin G/H synthase 1 (PTGS1, P23219); Prostaglandin G/H synthase 2 (PTGS2, P35354); Arachidonate 5-lipoxygenase (ALOX5, P09917); Arachidonate 12-lipoxygenase, 12R-type (ALOX12B, O75342)

Metabolites
11,12,15-THETA; 11,12-DiHETrE; 11,12-Epoxyeicosatrienoic acid; 11,14,15-THETA; 11-Dehydro-thromboxane B2; 11-Epi-PGF2a; 11H-14,15-EETA; 12(R)-HETE; 12(R)-HPETE; 12(S)-HETE; 12(S)-HPETE; 12-KETE; 12-Keto-leukotriene B4; 14,15-DiHETrE; 14,15-Epoxy-5,8,11-eicosatrienoic acid; 15(S)-HETE; 15(S)-HPETE; 15-Deoxy-d-12,14-PGJ2; 15H-11,12-EETA; 16(R)-HETE; 19(S)-HETE; 2,3-Dinor-8iso prostaglandin F1α; 2,3-Dinor-8iso prostaglandin F2α; 20-Carboxy-leukotriene B4; 20-Hydroxy-leukotriene B4; 20-Hydroxyeicosatetraenoic acid; 5,6-DHET; 5,6-Epoxy-8,11,14-eicosatrienoic acid; 5,6-Epoxytetraene; 5-HETE; 5-HPETE; 5-KETE; 6-Keto-prostaglandin F1a; 6-Ketoprostaglandin E1; 8(S)-HPETE; 8,9-DiHETrE; 8,9-Epoxyeicosatrienoic acid; 8-HETE; 8-Isoprostane; Arachidonic acid; Glutathione; Indomethacin; L-Glutamic acid; Leukotriene A4; Leukotriene B4; Leukotriene C4; Leukotriene D4; LysoPC(14:0/0:0); NADP; NADPH; Oxidized glutathione; Oxygen; PC(14:0/20:4(5Z,8Z,11Z,14Z)); Prostaglandin A2; Prostaglandin B2; Prostaglandin D2; Prostaglandin E2; Prostaglandin F2a; Prostaglandin G2; Prostaglandin H2; Prostaglandin I2; Prostaglandin J2; Prostaglandin-c2; Thromboxane A2; Thromboxane B2; Water; δ-12-Prostaglandin J2

References
PMID 2512924, PMID 1907252, PMID 1734857, PMID 8181472, PMID 8473346, PMID 1380156, PMID 2925608, PMID 2925633, PMID 2239446, PMID 10492403, PMID 10860554, PMID 10833273, PMID 3654641, PMID 2821541, PMID 7628486, PMID 8052639, PMID 7937884, PMID 8626689, PMID 2904146, PMID 2907498, PMID 2563599, PMID 10220143

Pathway: Indomethacin Action Pathway (SMP0000104, PW000260)